EC 2.3.1.210: dTDP-4-amino-4,6-dideoxy-D-galactose acyltransferase (BRENDA)
Reaction: acetyl-CoA + dTDP-4-amino-4,6-dideoxy-alpha-D-galactose = CoA + dTDP-4-acetamido-4,6-dideoxy-alpha-D-galactose
Class: Transferases > Acyltransferases > Transferring groups other than aminoacyl groups
Synonyms: RffC, TDP-fucosamine acetyltransferase, WecD
MetaCyc pathways: dTDP-N-acetylthomosamine biosynthesis

Protein:
- wecD (Q8FBQ3) (gene wecD); Escherichia coli, Escherichia coli CFT073 [Hung 2006]

Natural substrates and products:
- acetyl-CoA + dTDP-4-amino-4,6-dideoxy-alpha-D-galactose -> CoA + dTDP-4-acetamido-4,6-dideoxy-alpha-D-galactose; Escherichia coli, Escherichia coli CFT073 [Hung 2006]

Substrates and products:
- acetyl-CoA + dTDP-4-amino-4,6-dideoxy-alpha-D-galactose -> CoA + dTDP-4-acetamido-4,6-dideoxy-alpha-D-galactose (acetyl-CoA binding site structure, overview); Escherichia coli, Escherichia coli CFT073 [Hung 2006]

Cofactors:
- acetyl-CoA; Escherichia coli [Hung 2006]

Function:
- usage of flexible docking to generate a WecD-bound model of the acetyl-CoATDP-fucosamine tetrahedral intermediate, representing the structure during acetyl transfer. that WecD does not possess a residue that directly functions as a catalytic base, although Tyr208 is well positioned to function as a general acid by protonating the thiolate anion of CoA, modeling of TDP-D-Fuc4N:acetyl-CoA transition state bound to WecD, overview. The WecD tetrahedral intermediate results from nucleophilic attack of the 4-amino group of TDP-fucosamine at the acetyl-CoA thioester carbon atom; Escherichia coli [Hung 2006]
- evolution (WecD is a GNAT family member. The GNAT N-acetyltransferase fold is common to a number of enzymes involved in acetylation of histones, aminoglycoside antibiotics, serotonin, and sugars); Escherichia coli [Hung 2006]
- physiological function (the enzyme is involved in biosynthesis of enterobacterial common antigen, ECA, a polysaccharide found on the outer membrane of virtually all Gram-negative enteric bacteria, that consists of three sugars, N-acetyl-D-glucosamine, N-acetyl-D-mannosaminuronic acid, and 4-acetamido-4,6-dideoxy-D-galactose, organized into trisaccharide repeating units having the sequence ->3)-alpha-D-Fuc4NAc-(1->4)-beta-D-ManNAcA-(1->4)-alpha-D-GlcNAc-(1->); Escherichia coli [Hung 2006]

Subunits:
- dimer (WecD is a dimeric enzyme, with each monomer adopting the GNAT N-acetyltransferase fold, gel filtration and dynamic light scattering, three-dimensional structure comparison, overview); Escherichia coli [Hung 2006]

Crystal structure:
- purified recombinant N-terminally His6-tagged WecD free and in complex with acetyl-CoA, hanging drop vapour diffusion method, mixing of 0.001 ml of 7.1 mg/ml protein in a 20 mM Tris-Cl, pH 8.0, 450 mM NaCl, and 5 mM DTT, with 0.001 ml reservoir solution aontaining 100 mM Na-acetate, pH 4.5, 10 mM ZnSO4, 20°C, 1 day, X-ray diffraction structure determination and analysis at 1.66-1.95 A resolution; Escherichia coli [Hung 2006]

Cloning:
- gene wecD, expression of N-terminal fusion protein with a noncleavable His6-tag in Escherichia coli strain BL21(DE3); Escherichia coli [Hung 2006]

Purification:
- recombinant N-terminally His6-tagged WecD from Escherichia coli strain BL21(DE3); Escherichia coli [Hung 2006]

Names used:
- TDP-fucosamine acetyltransferase; Escherichia coli [Hung 2006]
- WecD; Escherichia coli [Hung 2006]

References:
[Hung 2006] Hung, M.N.; Rangarajan, E.; Munger, C.; Nadeau, G.; Sulea, T.; Matte, A. Crystal structure of TDP-fucosamine acetyltransferase (WecD) from Escherichia coli, an enzyme required for enterobacterial common antigen synthesis (2006), J. Bacteriol., 188, 5606-5617.